Uqcrh (MGI:MGI:1913826)
GO-CAM causal activity model. Organism: Mus musculus.

Other statements:
- Uqcrh (located in mitochondrial inner membrane) [high throughput direct assay: PMID 12865426]
- Uqcrh (located in mitochondrion (part of brain)) [high throughput direct assay: PMID 14651853]
- Uqcrh (located in mitochondrion (part of heart)) [high throughput direct assay: PMID 14651853]
- Uqcrh (located in mitochondrion (part of liver)) [high throughput direct assay: PMID 14651853]
- Uqcrh (located in mitochondrion (part of metanephros)) [high throughput direct assay: PMID 14651853]
- Uqcrh (located in mitochondrion) [direct assay: PMID 16120479]